A compound

[Properties]
Formula: C18H36O2
Exact mass: 284.2715
Mol weight: 284.48

Name of this compound: Isooctadecanoic acid
KEGG compound C20356
Also called: Isostearic acid

[Cross-references]
CAS: 2724-58-5
PubChem: 163312094
